Wnt signaling regulates smooth muscle precursor development in the mouse lung via a tenascin C/PDGFR pathway
Wnt signaling regulates smooth muscle precursor development in the mouse lung via a tenascin C/PDGFR pathway. Ethan David Cohen, et al. J Clin Invest. 2009 Sep 1;119(9):2538-2549. PMC2735923, F10

Airway epithelium (green) expresses Wnt7b, which acts on mesenchymal SMC precursors (yellow). Wnt7b and β-catenin signaling directly activates Tnc expression and in turn promotes airway SMC (blue) and VSMC (red) precursor proliferation and development.

Candidate Homo sapiens genes, from OCR of the figure and alias matching: WNT7B, TNC, DYM, PDGFRA, PDGFRB
